Reaction: H(+) [side 1] + ADP [side 1] + 1,2-di-(9Z,12Z-octadecadienoyl)-sn-glycero-3-phosphate [side 2] + phosphate [side 1] = ATP [side 1] + 1,2-di-(9Z,12Z-octadecadienoyl)-sn-glycero-3-phosphate [side 1] + H2O [side 1]
Mass and charge balanced. Transport between compartments.
Compounds:
- H(+) (MNXM1; mnx:PROTON), H, charge 1, SMILES [H+]
- ADP (MNXM40333; chebi:456216), C10H12N5O10P2, charge -3, SMILES NC1=NC=NC2=C1N=CN2[C@@H]1O[C@H](COP(=O)([O-])OP(=O)([O-])[O-])[C@@H](O)[C@H]1O
- 1,2-di-(9Z,12Z-octadecadienoyl)-sn-glycero-3-phosphate (MNXM731732; chebi:77128), C39H67O8P, charge -2, SMILES CCCCC/C=C\C/C=C\CCCCCCCC(=O)OC[C@H](COP(=O)([O-])[O-])OC(=O)CCCCCCC/C=C\C/C=C\CCCCC
- phosphate (MNXM9; chebi:43474), HO4P, charge -2, SMILES [H]OP(=O)([O-])[O-]
- ATP (MNXM3; chebi:30616), C10H12N5O13P3, charge -4, SMILES NC1=NC=NC2=C1N=CN2[C@@H]1O[C@H](COP(=O)([O-])OP(=O)([O-])OP(=O)([O-])[O-])[C@@H](O)[C@H]1O
- H2O (WATER; mnx:WATER), H2O, charge 0, SMILES [H]O[H]

The same reaction in each source database:
- ModelSEED: H2O [inside] + ATP [inside] + 1,2-(9Z, 12Z-octadecadienoyl)-sn-glycero-3-phosphate [inside] = ADP [inside] + Phosphate [inside] + H+ [inside] + 1,2-(9Z, 12Z-octadecadienoyl)-sn-glycero-3-phosphate [outside]

Names: Mg2+-ATPase; 3.6.3.1-RXN.ce.metaexp.CPD-8271_CPD-8271; ATP phosphohydrolase (phospholipid-flipping); aminophospholipid-transporting ATPase; flippase; phospholipid-translocating ATPase
EC numbers: 3.6.3.1 (Transferred entry: 7.6.2.1)
Source identifiers: ModelSEED rxn18235
MetaNetX MNXR174562
